TOP2A: innate immunity interactions
Curated in InnateDB. Organism: Homo sapiens.

ISG15 interacts with TOP2A (physical association). affinity chromatography technology, PMID 16009940; unspecified method, epithelial cell, cervical cancer cell line, PMID 16009940
TOP2A interacts with CEBPD (physical association; TOP2A dna). chromatin immunoprecipitation assay, keratinocyte, breast, PMID 21072181
TOP2A interacts with MIR125B2 (physical association; MIR125B2 dna). chromatin immunoprecipitation assay, epithelial cell, prostate cancer cell line, PMID 25728837
TOP2A interacts with MIR133B (physical association; MIR133B dna). chromatin immunoprecipitation assay, epithelial cell, prostate cancer cell line, PMID 25728837
TOP2A interacts with PIN1 (physical association). affinity chromatography technology, PMID 11940573; pull down, epithelial cell, osteosarcoma cell line, PMID 11940573; coimmunoprecipitation, PMID 11940573
TOP2A interacts with TP63 (physical association; TOP2A dna). chromatin immunoprecipitation assay, keratinocyte, breast, PMID 21072181